MERIGOUT_NH4NO3+CO(NH2)2_NH4NO3_SHOOTT_DN
Arabidopsis thaliana, PlantGSEA

Downregulated in shoot between [NH4NO3 +CO(NH2)2]- and [NH4NO3]-Arabidopsis grown plants (reference). (TableS5 PubmedID:18508958)

Collection: Literature

Genes (39):
NIR1, PGR5, EBF1, AT1G67360, AT2G33850, BMY3, SQE3, GBSS1, BIM1, AT4G31875, NCS1, RVE1, LHB1B1, ABCI21, FTSH1, THIC, CSR1, MYB111, AT5G14120, cICDH, AT3G09450, ATSDI1, APR2, EXPA16, AT2G17300,
CT-BMY, CIPK1, BGAL1, TAT7, PYE, AT3G56200, GASA6, ASN2, HAT1, FLA9, EFE, SIGE, FSD1, BT1
